Pathway: lipopolysaccharide biosynthesis
Organism: Parabacteroides distasonis (strain ATCC 8503 / DSM 20701 / CIP 104284 / JCM 5825 / NCTC 11152)

Class: Bacterial outer membrane biogenesis

Member: 3-deoxy-manno-octulosonate cytidylyltransferase, gene kdsB (BDI_0522), UniProt A6L9D4, EC 2.7.7.38
  3-deoxy-alpha-D-manno-oct-2-ulosonate + CTP = CMP-3-deoxy-beta-D-manno-octulosonate + diphosphate [RHEA:23448]
  Location: Cytoplasm
  Evidence for the pathway: by sequence model
